MNXR170469: reaction in the MetaNetX namespace

Reaction: tetradecanyl tetradecanoate + CoA = tetradecanoyl-CoA + tetradecan-1-ol
Mass and charge balanced.
Compounds:
- tetradecanyl tetradecanoate (MNXM106834; chebi:138721), C28H56O2, charge 0, SMILES CCCCCCCCCCCCCCOC(=O)CCCCCCCCCCCCC
- CoA (MNXM727276; chebi:57287), C21H32N7O16P3S, charge -4, SMILES CC(C)(COP(=O)([O-])OP(=O)([O-])OC[C@H]1O[C@@H](N2C=NC3=C2N=CN=C3N)[C@H](O)[C@@H]1OP(=O)([O-])[O-])[C@@H](O)C(=O)NCCC(=O)NCCS
- tetradecanoyl-CoA (MNXM1104283; chebi:57385), C35H58N7O17P3S, charge -4, SMILES CCCCCCCCCCCCCC(=O)SCCNC(=O)CCNC(=O)[C@H](O)C(C)(C)COP(=O)([O-])OP(=O)([O-])OC[C@H]1O[C@@H](N2C=NC3=C2N=CN=C3N)[C@H](O)[C@@H]1OP(=O)([O-])[O-]
- tetradecan-1-ol (MNXM33011; chebi:77417), C14H30O, charge 0, SMILES CCCCCCCCCCCCCCO

The same reaction in each source database:
- Rhea 55288: tetradecan-1-ol + tetradecanoyl-CoA = tetradecyl tetradecanoate + CoA
